Ortholog: uncharacterized protein
KEGG ortholog K09004
